A human gene variant entry

Variations
  mutations; OmimVar: 613349

Networks
  Glycine, serine and arginine metabolism (nt06033)

Diseases
  Ornithinaemia (H00189)

Name of this variant: OAT deficiency
KEGG variant 4942v1, Homo sapiens
Type: Loss of function
Gene: OAT  ornithine aminotransferase, mitochondrial isoform 1 precursor

References
  Katagiri S et al. OAT mutations and clinical features in two Japanese brothers with gyrate atrophy of the choroid and retina. Doc Ophthalmol 128:137-48 (2014) PMID:24429551
